Organisms with evidence: Corynebacterium glutamicum, Serratia marcescens, Klebsiella aerogenes
Source: MetaCyc

Reaction steps:
1. (S,S)-2,3-butanediol + NAD+ <=> (S)-acetoin + NADH + H+ (EC 1.1.1.76)
   enzyme: [(S)-acetoin forming]-(S,S)-2,3-butanediol dehydrogenase, gene not recorded (protein diacetyl reductase monomer)
   enzyme: [(S,S)-2,3-butanediol-forming]-(S)-acetoin reductase, gene not recorded (protein acetoin reductase subunit)
   enzyme: (S)-acetoin reductase [(S,S)-2,3-butanediol forming] [Corynebacterium glutamicum], encoded by butA (Q8NMA4); activated by Ca2+ (allosteric), Ba2+ (allosteric), Co2+ (allosteric), Mn2+ (allosteric); inhibited by Hg2+, Cu2+
   enzyme: (S,S)-butanediol dehydrogenase [Serratia marcescens], encoded by budC (AB868_02667)
   enzyme: [(S,S)-2,3-butanediol-forming]-(S)-acetoin reductase [Enterobacter aerogenes], encoded by budC

Genes (2): butA, budC

This is the pathway (S,S)-butanediol degradation

Identifier: PWY-6388
Synonyms: (S; S)-butanediol degradation; (S; S)-butylene-glycol degradation
Pathway class: 2,3-Butanediol Degradation
Expected taxonomic range: Fungi; Bacteria
